One subsystem of iMM1415, a genome-scale metabolic model of Mus musculus: 8 reactions and 3 genes.

1. Itaconate--CoA ligase (GDP-forming), mitochondrial, EC 6.2.1.4
   CoA + GTP C10H12N5O14P3 + Itaconate C5H4O4 <=> GDP C10H12N5O11P2 + Itaconyl CoA C26H35N7O19P3S + Phosphate  (mitochondria)
   Genes: Suclg1 and Suclg2

2. L-Citramalyl-CoA hydro-lyase, mitochondrial, EC 4.2.1.56
   H2O + Itaconyl CoA C26H35N7O19P3S <=> L-Citramalyl-CoA  (mitochondria)

3. L-Citramalyl-CoA pyruvate-lyase, EC 4.1.3.25
   L-Citramalyl-CoA => Acetyl-CoA + Pyruvate  (mitochondria)

4. Methylglutaconase, mitochondrial
   L-Citramalyl-CoA <=> H2O + Mesaconyl-CoA  (mitochondria)

5. Mesaconyl-CoA pyruvate-lyase
   H2O + Mesaconyl-CoA => Acetyl-CoA + Pyruvate  (mitochondria)

6. Mesaconate--CoA ligase (ADP-forming), mitochondrial
   ATP C10H12N5O13P3 + CoA + Mesaconate;(E)-2-Methyl-2-butenedioic acid <=> ADP C10H12N5O10P2 + Mesaconyl-CoA + Phosphate  (mitochondria)
   Genes: Suclg1 and Sucla2

7. Mesaconate--CoA ligase (GDP-forming)
   CoA + GTP C10H12N5O14P3 + Mesaconate;(E)-2-Methyl-2-butenedioic acid <=> GDP C10H12N5O11P2 + Mesaconyl-CoA + Phosphate  (mitochondria)
   Genes: Suclg1 and Suclg2

8. Itaconate  CoA ligase  ADP forming   mitochondrial, EC 6.2.1.5
   ATP C10H12N5O13P3 + CoA + Itaconate C5H4O4 <=> ADP C10H12N5O10P2 + Itaconyl CoA C26H35N7O19P3S + Phosphate  (mitochondria)
   Genes: Suclg1 and Sucla2

Subsystem: C5-Branched dibasic acid metabolism